MNXR198400: arachidonate 15-lipoxygenase

Reaction: (15S)-hydroperoxy-(8Z,11Z,13E)-eicosatrienoate = (8Z,11Z,14Z)-eicosatrienoate + O2
Mass and charge balanced.
Compounds:
- (15S)-hydroperoxy-(8Z,11Z,13E)-eicosatrienoate (MNXM1363643; chebi:144787), C20H33O4, charge -1, SMILES CCCCC[C@@H](/C=C/C=C\C/C=C\CCCCCCC(=O)[O-])OO
- (8Z,11Z,14Z)-eicosatrienoate (MNXM1370278; chebi:71589), C20H33O2, charge -1, SMILES CCCCC/C=C\C/C=C\C/C=C\CCCCCCC(=O)[O-]
- O2 (MNXM735438; chebi:15379), O2, charge 0, SMILES O=O
EC numbers: 1.13.11.33 (arachidonate 15-lipoxygenase)

The same reaction in each source database:
- MetaCyc RXN-23442: di-homo-gamma-linolenate + dioxygen => 15(S)-HpETrE
- Rhea 61524: (8Z,11Z,14Z)-eicosatrienoate + O2 = (15S)-hydroperoxy-(8Z,11Z,13E)-eicosatrienoate
- Rhea 63312: (8Z,11Z,14Z)-eicosatrienoate + O2 = 15-hydroperoxy-(8Z,11Z,13E)-eicosatrienoate
